MNXR163995: reaction in the MetaNetX namespace

Reaction: an electron-transfer quinol (MNXM162252) + 2 an oxidized ferredoxin [iron-sulfur] cluster (MNXM178) = 2 a reduced ferredoxin [iron-sulfur] cluster (MNXM169) + 2 H(+) (MNXM1) + an electron-transfer quinone (MNXM2824)
Mass and charge balanced.

The same reaction in each source database:
- MetaCyc RXN-18578: an electron-transfer quinol + 2 an oxidized ferredoxin [iron-sulfur] cluster <=> an electron-transfer quinone + 2 a reduced ferredoxin [iron-sulfur] cluster + 2 H+
